Xylulose-5-Phosphate biosynthetic process 2 (Mouse)
GO-CAM causal activity model. Organism: Mus musculus.
Gene products: Gpi1, Taldo1, Tkt, Tpi1

Activities:
1. triose-phosphate isomerase activity, enabled by Tpi1 [direct assay: PMID 3443296]
   glycerone phosphate(2-) => D-glyceraldehyde 3-phosphate(2-)
   occurs in: cytosol
   part of: glycolytic process [PMID 30174313]
   provides input for step 4 (Tkt transketolase activity)

2. glucose-6-phosphate isomerase activity, enabled by Gpi1 [mutant phenotype: PMID 27103217]
   occurs in: cytosol
   output: beta-D-fructofuranose 6-phosphate(2-)
   part of: glycolytic process [PMID 27103217]
   provides input for step 3 (Taldo1 transaldolase activity)

3. transaldolase activity, enabled by Taldo1 [direct assay: PMID 5360673]
   D-erythrose 4-phosphate(2-) + beta-D-fructofuranose 6-phosphate(2-) => D-glyceraldehyde 3-phosphate(2-) + sedoheptulose 7-phosphate(2-) [PMID 5360673]
   occurs in: cytosol [PMID 5360673]
   part of: D-xylulose 5-phosphate biosynthetic process
   provides input for step 4 (Tkt transketolase activity)

4. transketolase activity, enabled by Tkt [direct assay: PMID 5360673]
   D-glyceraldehyde 3-phosphate(2-) + sedoheptulose 7-phosphate(2-) => D-xylulose 5-phosphate(2-) + D-ribofuranose 5-phosphate(2-) [PMID 5360673]
   occurs in: cytosol [PMID 5360673]
   part of: D-xylulose 5-phosphate biosynthetic process [PMID 5360673]